Organisms with evidence: Escherichia coli K-12, Escherichia coli str. K-12 substr. MG1655
Source: MetaCyc

Reaction steps:
1. a menaquinone + 2 H+ + formate [out] => a menaquinol + CO2 [out] + H+ [out] (EC 1.17.5.3)
   enzyme: formate dehydrogenase N [Escherichia coli], encoded by fdnG (b1474) + fdnH (b1475) + fdnI (b1476); cofactors: a [4Fe-4S] iron-sulfur cluster, protoheme, bis(guanylyl molybdopterin) cofactor; inhibited by iodoacetamide, azide, p-hydroxymercuribenzoate, hydrogen cyanide, oxygen
   enzyme: formate dehydrogenase [Escherichia coli], encoded by fdoG (b3894) + fdoH (b3893) + fdoI (b3892); cofactors: bis(guanylyl molybdopterin) cofactor
2. nitrate + 2 H+ + a menaquinol => nitrite + H2O + a menaquinone + 2 H+ [out] (EC 1.7.5.1)
   enzyme: nitrate reductase [Escherichia coli], encoded by narY (b1467) + narZ (b1468) + narV (b1465); cofactors: bis(guanylyl molybdopterin) cofactor, an iron-sulfur cluster; inhibited by potassium cyanide, azide, 2-n-heptyl-4-hydroxyquinoline-N-oxide, p-chloromercuribenzoate; located in cytosol, inner membrane (sensu Gram-negative Bacteria)
   enzyme: menaquinol:nitrate oxidoreductase [Escherichia coli], encoded by narG (b1224) + narH (b1225) + narI (b1227); cofactors: a [3Fe-4S] iron-sulfur cluster, bis(guanylyl molybdopterin) cofactor, a [4Fe-4S] iron-sulfur cluster; inhibited by hydrogen cyanide, 2-n-heptyl-4-hydroxyquinoline-N-oxide, azide (competitive), stigmatellin; located in inner membrane (sensu Gram-negative Bacteria)

Genes (12): fdnG, fdnH, fdnI, fdoG, fdoH, fdoI, narY, narZ, narV, narG, narH, narI

The pathway described above is: nitrate reduction III (dissimilatory)

Identifier: PWY0-1321
Synonyms: formate to nitrate electron transfer
Pathway class: Anaerobic Respiration; Electron Transfer Chains; Nitrate Reduction
Expected taxonomic range: Bacteria
Key reactions: nitrate reductase; formate dehydrogenase (menaquinone)
